1-deoxy-D-xylulose-5-phosphate synthase (gene DXS, UniProt Q83G46, HMDBP13155); also called 1-deoxyxylulose-5-phosphate synthase, DXP synthase, DXPS

Organism: Tropheryma whipplei str. Twist
EC: 2.2.1.7
Specific function: Catalyzes the acyloin condensation reaction between C atoms 2 and 3 of pyruvate and glyceraldehyde 3-phosphate to yield 1-deoxy-D-xylulose-5-phosphate (DXP).
Domains: Transket_pyr (PF02779), Transketolase_C (PF02780), DXP_synthase_N (PF13292)

Pathways:
1-deoxy-D-xylulose 5-phosphate biosynthesis; Biosynthesis of secondary metabolites (map01110); Terpenoid backbone biosynthesis (map00900); Thiamine metabolism (map00730)

Gene Ontology:
Biological process: 1-deoxy-D-xylulose 5-phosphate biosynthetic process; thiamine biosynthetic process; terpenoid biosynthetic process
Molecular function: thiamine pyrophosphate binding; 1-deoxy-D-xylulose-5-phosphate synthase activity; magnesium ion binding

References:
PMID 12902375